ABHD4: pathway-derived functional interactions
Reactome functional interaction network. Organism: Homo sapiens.

ABHD4 is acted on by [expression control] SREBF1.